Organism: Staphylococcus aureus (strain COL)

Sub-pathway: formate from pyruvate
Step 1 of 1: Formate acetyltransferase, gene pflB (SACOL0204), UniProt Q5HJF4, EC 2.3.1.54
  formate + acetyl-CoA = pyruvate + CoA [RHEA:11844]
  Regulation: Activated by pfl-activating enzyme under anaerobic conditions via generation of an organic free radical (Probable). Exposure of activated pfl to oxygen results in a cleavage at the glycine residue harboring its organic radical with loss of the 25 C-terminal amino acids.
  Location: Cytoplasm

Pathway: pyruvate fermentation (fermentation) in Staphylococcus aureus (strain COL).
